Type: complex
Organism: Homo sapiens

Targets:
- [this complex] down-regulates WEE1 by binding. PMID 15340381
- [this complex] destabilizes ATF4 by polyubiquitination. PMID 11238952
- [this complex] destabilizes CD274 by polyubiquitination. PMID 27572267
- [this complex] destabilizes CD4 by polyubiquitination. PMID 11893391
- [this complex] destabilizes CDC25A by polyubiquitination. PMID 28192398
- [this complex] destabilizes FOXP3 by polyubiquitination at Lys356. PMID 27432879
- [this complex] destabilizes LPCAT1 by polyubiquitination at Lys221. PMID 21068446
- [this complex] destabilizes PSMD4 by polyubiquitination. PMID 19240029
- [this complex] destabilizes SMAD3 by polyubiquitination. PMID 11359933
- [this complex] destabilizes TOP2B by polyubiquitination. PMID 32015321
- [this complex] destabilizes YBX1 by polyubiquitination. PMID 16797541
- [this complex] up-regulates CDC25A by ubiquitination. PMID 15340381
- [this complex] up-regulates the quantity of MYC by ubiquitination. PMID 20852628
- [this complex] up-regulates the activity of NFKB1 by ubiquitination. PMID 11295495
- [this complex] up-regulates the activity of NFKB2 by ubiquitination. PMID 14676825
- [this complex] up-regulates the activity of NfKb-p65/p50 (complex) by ubiquitination. PMID 11295495
- [this complex] destabilizes BHLHE40 by ubiquitination. PMID 25202122
- [this complex] destabilizes CDC25B by ubiquitination. PMID 21807946
- [this complex] destabilizes CDH1 by ubiquitination; target modified by phosphorylation:Ser146. PMID 23972993
- [this complex] down-regulates CDKN1B by ubiquitination. PMID 12835716
- [this complex] destabilizes CELF6 by ubiquitination. PMID 31534127
- [this complex] destabilizes CEP68 by ubiquitination. PMID 25503564
- [this complex] destabilizes COMMD1 by ubiquitination. PMID 20068069
- [this complex] down-regulates CTNNB1 by ubiquitination. PMID 10023660
- [this complex] destabilizes GBF1 by ubiquitination. PMID 29898406
- [this complex] destabilizes IKBKB by ubiquitination. PMID 20068069
- [this complex] destabilizes MTSS1 by ubiquitination. PMID 24318128
- [this complex] destabilizes NHEJ1 by ubiquitination at Thr181. PMID 25661488
- [this complex] destabilizes PER2 by ubiquitination. PMID 17876059
- [this complex] destabilizes RAPGEF2 by ubiquitination. PMID 24290981
- [this complex] destabilizes TIAM1 by ubiquitination. PMID 25124033
- [this complex] destabilizes WEE1 by ubiquitination. PMID 24817118
- [this complex] destabilizes WWTR1 by ubiquitination. PMID 23431053
- [this complex] destabilizes YAP/TAZ (protein family) by ubiquitination. PMID 23431053
- [this complex] destabilizes YAP1 by ubiquitination. PMID 23431053

Regulator: SCF-betaTRCP
Identifier: SIGNOR-C5
Members: SKP1, CUL1, BTRC